The role of Argonaute 1 (Ago1) in transcriptional repression of the HIV-1 promoter
Argonaute 1 contributes to the transcriptional silencing of HIV-1. Sophie Goudey, et al. J Biol Chem. 2025 Oct;301(10). PMC12466236, F7

Model of the role of Argonaute 1 (Ago1) in transcriptional repression of the HIV-1 promoter. Ago1 is recruited to the HIV-1 promoter likely through RNA-dependent interactions, potentially involving LTR-driven nascent transcripts, possibly noncoding RNAs, but independently of miRNAs. Once associated with chromatin and RNA polymerase II (RNAPII), Ago1 may contribute to transcriptional repression either directly or by stabilizing a repressive chromatin environment at the promoter. This repressive function appears specific to Ago1 and does involve neither canonical miRNA pathway components nor the microprocessor or HUSH complexes. While mechanistically distinct from the RITS complex in Saccharomyces pombe, whose closest functional counterpart in human cells is the HUSH complex, this mechanism may reflect an evolutionary echo of RNA-guided transcriptional silencing strategies observed in lower eukaryotes. Ago1 may then serve as a scaffold for chromatin-modifying machineries, facilitating heterochromatinization of the viral promoter and contributing to the HIV-1 transcriptional silencing. RITS, RNA-induced transcriptional silencing
